2-Aminobenzimidazole
KEGG compound C10901
Also called: 1H-Benzimidazol-2-amine

Properties:
  Formula: C7H7N3
  Exact mass: 133.0640
  Mol weight: 133.15

Reactions:
  Carbendazim + H2O <=> 2-Aminobenzimidazole + CO2 + Methanol (R13238, EC 3.1.1.122)
  N-(1H-1,3-Benzodiazol-2-yl)carbamate <=> 2-Aminobenzimidazole + CO2 (R13240, EC 3.1.1.122)

Cross-references:
  CAS: 934-32-7
  PubChem: 13084
  ChEBI: 27822
  PDB-CCD: AX7[PDBj]
  J-GLOBAL: J3.655B
